Organism: Homo sapiens
Source: DisGeNet, disease

Members (28):
BHMT, CCL2, CECR2, CSF2, CYP1A2, FOLR1, FOLR2, FUZ, GHRL, GLI3, GRHL3, IFNG, INS, MTHFD1, MTHFR, NAT2, NPY1R, PAX3, PRSS8, PYY, RRM1, SKI, SPINT2, TBXT, VANGL1, VANGL2, ZIC2, ZIC5

Category: Neural Tube Defects